Cyclic 2,3-diphosphoglycerate biosynthesis in Methanococcus maripaludis (strain C5 / ATCC BAA-1333)

Class: Thermoadapter biosynthesis

Sub-pathway: cyclic 2,3-diphosphoglycerate from 2-phospho-D-glycerate
Step 1 of 2: 2-phosphoglycerate kinase, gene pgk2 (MmarC5_0147), UniProt A4FW93, EC 2.7.2.16
  (2R)-2-phosphoglycerate + ATP = (2R)-2,3-bisphosphoglycerate + ADP + H(+) [RHEA:42408]
  Cofactors: a divalent metal cation
  Function: Catalyzes the phosphorylation of 2-phosphoglycerate to 2,3-diphosphoglycerate. Involved in the biosynthesis of cyclic 2,3-bisphosphoglycerate, a thermoprotectant.
  Evidence for the pathway: by sequence model
